A KEGG ortholog group

Functional classification:
  KEGG Orthology (KO) > Not Included in Pathway or Brite > Unclassified: genetic information processing > Viral proteins

This ortholog is Ackermannviridae homing endonuclease.
KEGG ortholog K27235
